PNMA6E (Homo sapiens): relations recorded in Comparative Toxicogenomics Database

PNMA6E is affected by aflatoxin B1 [PMID 30157460].